Reaction: D-xylobiose [side 1] = D-xylobiose [side 2]
Mass and charge balanced. Transport between compartments.

The same reaction in each source database:
- ModelSEED: Xylobiose [outside] = Xylobiose [inside]

Names: RXN0-1683.ce.maizeexp.CPD-13037_CPD-13037

Source identifiers: ModelSEED rxn28576
MetaNetX MNXR178376
